Pathway figure: SIRT1 in the brain is involved in a number of processes that affect neuronal health, neurogenesis, and behavior
Paper: Metabolic and Neuropsychiatric Effects of Calorie Restriction and Sirtuins. Sergiy Libert, et al. Annu Rev Physiol. ;75:669-684. PMC3570673, F6
Candidate Homo sapiens genes, from OCR of the figure and alias matching: RARB, SP1, ADAM10, MAOA, HTT, SIRT1, BDNF, YY1, BMAL1, CLOCK, HSF1, NHLH2
Candidate Mus musculus genes, from OCR of the figure and alias matching: ac, Rarb, Sp1, Adam10, Maoa, Htt, Sirt1, Bdnf, Yy1, Bmal1, Clock, Hsf1, Nhlh2

Caption: SIRT1 in the brain is involved in a number of processes that affect neuronal health, neurogenesis, and behavior. (a) SIRT1 can deacetylate retinoic acid receptor β (RARβ), which causes the heterodimerization of RARβ with retinoid X receptor (RXR) on the promoter of ADAM10, which encodes α-secretase. Increases in the abundance and activity of ADAM10 direct amyloid precursor peptide (APP) processing toward the α-secretase pathway. This in turn leads to less β-secretase cleavage of APP and thus less Aβ production, which is protective against Alzheimer’s disease. (b) SIRT1 deacetylates and activates TORC1 by promoting its dephosphorylation and its interaction with CREB. Brain-derived neurotrophic factor (BDNF) and PGC-1α are key targets of SIRT1 and TORC1 transcriptional activity. Both targets counteract the toxic effects of the Huntingtin protein and protect against Huntington’s disease. (c) SIRT1 limits miR-134 expression via a repressor complex containing the transcription factor YY1. If SIRT1 is downregulated and miR-134 expression is increased, CREB and BDNF are downregulated, thereby impairing synaptic plasticity. (d) SIRT1 deacetylates and thus activates the neuronal helix-loop-helix 2 (NHLH2) transcription factor, which in conjunction with SP1 controls the transcription of monoamine oxidase A (MAOA). MAOA activity alters the abundance of neurotransmitters, such as serotonin and noradrenaline, which in turn influence an animal’s mood and behavior. (e) SIRT1 knockout results in decreased extracellular signal–regulated kinase 1/2 (ERK1/2) phosphorylation and in altered expression of hippocampal genes involved in synaptic function. SIRT1 knockout animals have compromised cognitive functions, reinforcing the notion that SIRT1 is indispensable for normal learning, memory, and synaptic plasticity. (f) SIRT1 binds the CLOCK-BMAL1 complex in a circadian manner and promotes the deacetylation and degradation of cytochrome PER2. The PER2/CRY complex suppresses the activity of CLOCK/BMAL1, forming a negative feedback loop that results in periodic oscillation of the abundance of these molecules. SIRT1 is required for normal circadian transcription of core clock genes in the liver and connects cellular metabolism to the circadian rhythm. (g) SIRT1 protects against Parkinson’s disease by deacetylating heat shock factor 1 (HSF1) to increase activation of its targets, such as heat shock protein 70 (HSP70). Interestingly, the induction of HSF1 activity requires the overexpression of both SIRT1 and the A53T disease gene.
